Arsenic (part 33 of 41)
Homo sapiens, Comparative Toxicogenomics Database, MeSH D001151

- [sodium arsenite results in increased abundance of Arsenic] which results in decreased expression of STK38 mRNA (PMID 39836092)
- [[sodium arsenite results in increased abundance of Arsenic] co-treated with [manganese chloride results in increased abundance of Manganese]] results in increased expression of STK38L mRNA (PMID 39836092)
- [sodium arsenite results in increased abundance of Arsenic] which results in increased expression of STK38L mRNA (PMID 39836092)
- [[sodium arsenite results in increased abundance of Arsenic] co-treated with [manganese chloride results in increased abundance of Manganese]] results in increased expression of STK4 mRNA (PMID 39836092)
- [[sodium arsenite results in increased abundance of Arsenic] co-treated with [manganese chloride results in increased abundance of Manganese]] results in increased expression of STK40 mRNA (PMID 39836092)
- [sodium arsenite results in increased abundance of Arsenic] which results in increased expression of STK40 mRNA (PMID 39836092)
- [[sodium arsenite results in increased abundance of Arsenic] co-treated with [manganese chloride results in increased abundance of Manganese]] results in decreased expression of STOX1 mRNA (PMID 39836092)
- [sodium arsenite results in increased abundance of Arsenic] which results in decreased expression of STOX1 mRNA (PMID 39836092)
- [sodium arsenite results in increased abundance of Arsenic] which results in decreased expression of STPG1 mRNA (PMID 39836092)
- [sodium arsenite results in increased abundance of Arsenic] which results in decreased expression of STX10 mRNA (PMID 39836092)
- [sodium arsenite results in increased abundance of Arsenic] which results in decreased expression of STX16 mRNA (PMID 39836092)
- [sodium arsenate results in increased abundance of Arsenic] which results in decreased expression of STX19 mRNA (PMID 32525701)
- [sodium arsenate results in increased abundance of Arsenic] which results in increased expression of STX1A mRNA (PMID 32525701)
- [[sodium arsenite results in increased abundance of Arsenic] co-treated with [manganese chloride results in increased abundance of Manganese]] results in decreased expression of STX2 mRNA (PMID 39836092)
- [sodium arsenite results in increased abundance of Arsenic] which results in decreased expression of STX2 mRNA (PMID 39836092)
- [sodium arsenate results in increased abundance of Arsenic] which results in increased expression of STX3 mRNA (PMID 32525701)
- [[sodium arsenite results in increased abundance of Arsenic] co-treated with [manganese chloride results in increased abundance of Manganese]] results in increased expression of STXBP6 mRNA (PMID 39836092)
- [sodium arsenite results in increased abundance of Arsenic] which results in increased expression of STXBP6 mRNA (PMID 39836092)
- [[sodium arsenite results in increased abundance of Arsenic] co-treated with [manganese chloride results in increased abundance of Manganese]] results in decreased expression of SUCLG2 mRNA (PMID 39836092)
- [sodium arsenite results in increased abundance of Arsenic] which results in decreased expression of SUCLG2 mRNA (PMID 39836092)
- [[sodium arsenite results in increased abundance of Arsenic] co-treated with [manganese chloride results in increased abundance of Manganese]] results in decreased expression of SULF1 mRNA (PMID 39836092)
- [sodium arsenite results in increased abundance of Arsenic] which results in decreased expression of SULF1 mRNA (PMID 39836092)
- [sodium arsenate results in increased abundance of Arsenic] which results in decreased expression of SULF2 mRNA (PMID 32525701)
- [[sodium arsenite results in increased abundance of Arsenic] co-treated with [manganese chloride results in increased abundance of Manganese]] results in decreased expression of SULF2 mRNA (PMID 39836092)
- [sodium arsenite results in increased abundance of Arsenic] which results in decreased expression of SULF2 mRNA (PMID 39836092)
- [sodium arsenate results in increased abundance of Arsenic] which results in decreased expression of SULT2B1 mRNA (PMID 32525701)
- [sodium arsenite results in increased abundance of Arsenic] which results in decreased expression of SUMF2 mRNA (PMID 39836092)
- [[sodium arsenite results in increased abundance of Arsenic] co-treated with [manganese chloride results in increased abundance of Manganese]] results in increased expression of SURF4 mRNA (PMID 39836092)
- Benzo(a)pyrene promotes the reaction [[sodium arsenite results in increased abundance of Arsenic] which results in increased expression of SUV39H1 mRNA] (PMID 32062438)
- [sodium arsenite results in increased abundance of Arsenic] promotes the reaction [Benzo(a)pyrene results in increased expression of SUV39H1 mRNA] (PMID 32062438)
- [[sodium arsenite results in increased abundance of Arsenic] which co-treated with Benzo(a)pyrene] results in increased expression of SUV39H1 protein (PMID 32062438)
- [sodium arsenite results in increased abundance of Arsenic] which results in increased expression of SUV39H1 mRNA (PMID 32062438)
- [[sodium arsenite results in increased abundance of Arsenic] co-treated with [manganese chloride results in increased abundance of Manganese]] results in decreased expression of SV2A mRNA (PMID 39836092)
- [[sodium arsenite results in increased abundance of Arsenic] co-treated with [manganese chloride results in increased abundance of Manganese]] results in decreased expression of SVEP1 mRNA (PMID 39836092)
- [sodium arsenite results in increased abundance of Arsenic] which results in decreased expression of SVEP1 mRNA (PMID 39836092)
- [sodium arsenate results in increased abundance of Arsenic] which results in increased expression of SWAP70 mRNA (PMID 32525701)
- [sodium arsenate results in increased abundance of Arsenic] which results in increased expression of SYDE1 mRNA (PMID 32525701)
- [sodium arsenite results in increased abundance of Arsenic] which results in decreased expression of SYNC mRNA (PMID 39836092)
- [[sodium arsenite results in increased abundance of Arsenic] co-treated with [manganese chloride results in increased abundance of Manganese]] results in decreased expression of SYNE2 mRNA (PMID 39836092)
- [sodium arsenite results in increased abundance of Arsenic] which results in decreased expression of SYNE2 mRNA (PMID 39836092)
- [sodium arsenate results in increased abundance of Arsenic] which results in increased expression of SYNE4 mRNA (PMID 32525701)
- [sodium arsenite results in increased abundance of Arsenic] which results in decreased expression of SYNGR1 mRNA (PMID 39836092)
- [sodium arsenite results in increased abundance of Arsenic] which results in increased expression of SYNJ1 mRNA (PMID 39836092)
- [[sodium arsenite results in increased abundance of Arsenic] co-treated with [manganese chloride results in increased abundance of Manganese]] results in decreased expression of SYNPO mRNA (PMID 39836092)
- [sodium arsenite results in increased abundance of Arsenic] which results in decreased expression of SYNPO mRNA (PMID 39836092)
- [[sodium arsenite results in increased abundance of Arsenic] co-treated with [manganese chloride results in increased abundance of Manganese]] results in increased expression of SYPL1 mRNA (PMID 39836092)
- [sodium arsenite results in increased abundance of Arsenic] which results in increased expression of SYPL1 mRNA (PMID 39836092)
- [sodium arsenite results in increased abundance of Arsenic] which results in increased expression of SYT11 mRNA (PMID 39836092)
- [[sodium arsenite results in increased abundance of Arsenic] co-treated with [manganese chloride results in increased abundance of Manganese]] results in increased expression of SYT14 mRNA (PMID 39836092)
- [sodium arsenite results in increased abundance of Arsenic] which results in increased expression of SYT14 mRNA (PMID 39836092)
- [sodium arsenate results in increased abundance of Arsenic] which results in decreased expression of SYTL2 mRNA (PMID 32525701)
- [sodium arsenite results in increased abundance of Arsenic] which results in decreased expression of SYTL2 mRNA (PMID 39836092)
- [sodium arsenate results in increased abundance of Arsenic] which results in decreased expression of SYTL4 mRNA (PMID 32525701)
- [[sodium arsenite results in increased abundance of Arsenic] co-treated with [manganese chloride results in increased abundance of Manganese]] results in decreased expression of TADA3 mRNA (PMID 39836092)
- [sodium arsenite results in increased abundance of Arsenic] which results in decreased expression of TADA3 mRNA (PMID 39836092)
- [[sodium arsenite results in increased abundance of Arsenic] co-treated with [manganese chloride results in increased abundance of Manganese]] results in increased expression of TAF10 mRNA (PMID 39836092)
- [[sodium arsenite results in increased abundance of Arsenic] co-treated with [manganese chloride results in increased abundance of Manganese]] results in increased expression of TAF13 mRNA (PMID 39836092)
- [sodium arsenite results in increased abundance of Arsenic] which results in increased expression of TAF13 mRNA (PMID 39836092)
- [[sodium arsenite results in increased abundance of Arsenic] co-treated with [manganese chloride results in increased abundance of Manganese]] results in decreased expression of TAF15 mRNA (PMID 39836092)
- [sodium arsenite results in increased abundance of Arsenic] which results in increased expression of TAF1A mRNA (PMID 39836092)
- [sodium arsenite results in increased abundance of Arsenic] which results in decreased expression of TAF1B mRNA (PMID 39836092)
- [[sodium arsenite results in increased abundance of Arsenic] co-treated with [manganese chloride results in increased abundance of Manganese]] results in increased expression of TAF1C mRNA (PMID 39836092)
- [[sodium arsenite results in increased abundance of Arsenic] co-treated with [manganese chloride results in increased abundance of Manganese]] results in increased expression of TAF2 mRNA (PMID 39836092)
- [sodium arsenite results in increased abundance of Arsenic] which results in increased expression of TAF2 mRNA (PMID 39836092)
- [sodium arsenite results in increased abundance of Arsenic] which results in decreased expression of TAF7 mRNA (PMID 39836092)
- [[sodium arsenite results in increased abundance of Arsenic] co-treated with [manganese chloride results in increased abundance of Manganese]] results in increased expression of TAGLN mRNA (PMID 39836092)
- [sodium arsenite results in increased abundance of Arsenic] which results in increased expression of TAGLN mRNA (PMID 39836092)
- [[sodium arsenite results in increased abundance of Arsenic] co-treated with [manganese chloride results in increased abundance of Manganese]] results in increased expression of TALDO1 mRNA (PMID 39836092)
- [sodium arsenite results in increased abundance of Arsenic] which results in increased expression of TALDO1 mRNA (PMID 39836092)
- [sodium arsenite results in increased abundance of Arsenic] which results in decreased expression of TANC2 mRNA (PMID 39836092)
- [sodium arsenite results in increased abundance of Arsenic] which results in increased expression of TANGO2 mRNA (PMID 39836092)
- [Arsenic co-treated with Fluorides] results in decreased expression of TANK mRNA (PMID 19962721)
- [[sodium arsenite results in increased abundance of Arsenic] co-treated with [manganese chloride results in increased abundance of Manganese]] results in increased expression of TAOK3 mRNA (PMID 39836092)
- [Palmitic Acid co-treated with Arsenic] affects the expression of TAP1 mRNA (PMID 33736254)
- [sodium arsenite results in increased abundance of Arsenic] which results in increased expression of TAP2 mRNA (PMID 39836092)
- [sodium arsenite results in increased abundance of Arsenic] which results in decreased expression of TARBP1 mRNA (PMID 39836092)
- [[sodium arsenite results in increased abundance of Arsenic] co-treated with [manganese chloride results in increased abundance of Manganese]] results in decreased expression of TASOR mRNA (PMID 39836092)
- [sodium arsenite results in increased abundance of Arsenic] which results in decreased expression of TASOR mRNA (PMID 39836092)
- [sodium arsenite results in increased abundance of Arsenic] which results in decreased expression of TASP1 mRNA (PMID 39836092)
- [[sodium arsenite results in increased abundance of Arsenic] co-treated with [manganese chloride results in increased abundance of Manganese]] results in increased expression of TATDN3 mRNA (PMID 39836092)
- [sodium arsenite results in increased abundance of Arsenic] which results in increased expression of TAX1BP1 mRNA (PMID 39836092)
- [[sodium arsenite results in increased abundance of Arsenic] co-treated with [manganese chloride results in increased abundance of Manganese]] results in decreased expression of TBC1D12 mRNA (PMID 39836092)
- [sodium arsenite results in increased abundance of Arsenic] which results in decreased expression of TBC1D12 mRNA (PMID 39836092)
- [[sodium arsenite results in increased abundance of Arsenic] co-treated with [manganese chloride results in increased abundance of Manganese]] results in increased expression of TBC1D14 mRNA (PMID 39836092)
- [sodium arsenite results in increased abundance of Arsenic] which results in increased expression of TBC1D15 mRNA (PMID 39836092)
- [[sodium arsenite results in increased abundance of Arsenic] co-treated with [manganese chloride results in increased abundance of Manganese]] results in decreased expression of TBC1D19 mRNA (PMID 39836092)
- [sodium arsenate results in increased abundance of Arsenic] which results in increased expression of TBC1D2 mRNA (PMID 32525701)
- [[sodium arsenite results in increased abundance of Arsenic] co-treated with [manganese chloride results in increased abundance of Manganese]] results in decreased expression of TBC1D2 mRNA (PMID 39836092)
- [sodium arsenite results in increased abundance of Arsenic] which results in decreased expression of TBC1D2 mRNA (PMID 39836092)
- [[sodium arsenite results in increased abundance of Arsenic] co-treated with [manganese chloride results in increased abundance of Manganese]] results in increased expression of TBC1D23 mRNA (PMID 39836092)
- [[sodium arsenite results in increased abundance of Arsenic] co-treated with [manganese chloride results in increased abundance of Manganese]] results in increased expression of TBC1D24 mRNA (PMID 39836092)
- [sodium arsenite results in increased abundance of Arsenic] which results in increased expression of TBC1D24 mRNA (PMID 39836092)
- [sodium arsenite results in increased abundance of Arsenic] which results in increased expression of TBC1D25 mRNA (PMID 39836092)
- [sodium arsenite results in increased abundance of Arsenic] which results in decreased expression of TBC1D2B mRNA (PMID 39836092)
- [sodium arsenite results in increased abundance of Arsenic] which results in decreased expression of TBC1D3 mRNA (PMID 39836092)
- [sodium arsenite results in increased abundance of Arsenic] which results in decreased expression of TBC1D3C mRNA (PMID 39836092)
- [sodium arsenite results in increased abundance of Arsenic] which results in decreased expression of TBC1D3E mRNA (PMID 39836092)
- [sodium arsenite results in increased abundance of Arsenic] which results in decreased expression of TBC1D3G mRNA (PMID 39836092)
- [sodium arsenite results in increased abundance of Arsenic] which results in decreased expression of TBC1D3L mRNA (PMID 39836092)
- [[sodium arsenite results in increased abundance of Arsenic] co-treated with [manganese chloride results in increased abundance of Manganese]] results in decreased expression of TBC1D4 mRNA (PMID 39836092)
- [sodium arsenite results in increased abundance of Arsenic] which results in decreased expression of TBC1D4 mRNA (PMID 39836092)
- [sodium arsenite results in increased abundance of Arsenic] which results in decreased expression of TBC1D5 mRNA (PMID 39836092)
- [[sodium arsenite results in increased abundance of Arsenic] co-treated with [manganese chloride results in increased abundance of Manganese]] results in decreased expression of TBC1D7 mRNA (PMID 39836092)
- [[sodium arsenite results in increased abundance of Arsenic] co-treated with [manganese chloride results in increased abundance of Manganese]] results in decreased expression of TBC1D9B mRNA (PMID 39836092)
- [sodium arsenite results in increased abundance of Arsenic] which results in decreased expression of TBC1D9B mRNA (PMID 39836092)
- [[sodium arsenite results in increased abundance of Arsenic] co-treated with [manganese chloride results in increased abundance of Manganese]] results in increased expression of TBCA mRNA (PMID 39836092)
- [sodium arsenite results in increased abundance of Arsenic] which results in increased expression of TBCA mRNA (PMID 39836092)
- [sodium arsenite results in increased abundance of Arsenic] which results in increased expression of TBCD mRNA (PMID 39836092)
- [[sodium arsenite results in increased abundance of Arsenic] co-treated with [manganese chloride results in increased abundance of Manganese]] results in increased expression of TBCE mRNA (PMID 39836092)
- [[sodium arsenite results in increased abundance of Arsenic] co-treated with [manganese chloride results in increased abundance of Manganese]] results in increased expression of TBK1 mRNA (PMID 39836092)
- [sodium arsenite results in increased abundance of Arsenic] which results in increased expression of TBK1 mRNA (PMID 39836092)
- [[sodium arsenite results in increased abundance of Arsenic] co-treated with [manganese chloride results in increased abundance of Manganese]] results in decreased expression of TBL1XR1 mRNA (PMID 39836092)
- [[sodium arsenite results in increased abundance of Arsenic] co-treated with [manganese chloride results in increased abundance of Manganese]] results in increased expression of TBPL1 mRNA (PMID 39836092)
- [sodium arsenite results in increased abundance of Arsenic] which results in increased expression of TBPL1 mRNA (PMID 39836092)
- [[sodium arsenite results in increased abundance of Arsenic] co-treated with [manganese chloride results in increased abundance of Manganese]] results in increased expression of TBX2 mRNA (PMID 39836092)
- [sodium arsenite results in increased abundance of Arsenic] which results in increased expression of TBX2 mRNA (PMID 39836092)
- TBXT mRNA results in increased susceptibility to Arsenic (PMID 17976673)
- [sodium arsenite results in increased abundance of Arsenic] which results in increased expression of TCEA1 mRNA (PMID 39836092)
- [sodium arsenate results in increased abundance of Arsenic] which results in decreased expression of TCEA3 mRNA (PMID 32525701)
- [sodium arsenate results in increased abundance of Arsenic] which results in increased expression of TCEAL7 mRNA (PMID 32525701)
- [sodium arsenite results in increased abundance of Arsenic] which results in increased expression of TCERG1 mRNA (PMID 39836092)
- [[sodium arsenite results in increased abundance of Arsenic] co-treated with [manganese chloride results in increased abundance of Manganese]] results in decreased expression of TCF19 mRNA (PMID 39836092)
- [sodium arsenite results in increased abundance of Arsenic] which results in decreased expression of TCF19 mRNA (PMID 39836092)
- [[sodium arsenite results in increased abundance of Arsenic] co-treated with [manganese chloride results in increased abundance of Manganese]] results in decreased expression of TCF25 mRNA (PMID 39836092)
- [sodium arsenite results in increased abundance of Arsenic] which results in decreased expression of TCF25 mRNA (PMID 39836092)
- [[sodium arsenite results in increased abundance of Arsenic] co-treated with [manganese chloride results in increased abundance of Manganese]] results in decreased expression of TCF4 mRNA (PMID 39836092)
- [[sodium arsenite results in increased abundance of Arsenic] co-treated with [manganese chloride results in increased abundance of Manganese]] results in decreased expression of TCF7L1 mRNA (PMID 39836092)
- [sodium arsenite results in increased abundance of Arsenic] which results in decreased expression of TCFL5 mRNA (PMID 39836092)
- [sodium arsenate results in increased abundance of Arsenic] which results in decreased expression of TCHH mRNA (PMID 32525701)
- [sodium arsenate results in increased abundance of Arsenic] which results in decreased expression of TCN1 mRNA (PMID 32525701)
- [sodium arsenate results in increased abundance of Arsenic] which results in decreased expression of TCTN1 mRNA (PMID 32525701)
- [sodium arsenite results in increased abundance of Arsenic] which results in decreased expression of TCTN1 mRNA (PMID 39836092)
- [[sodium arsenite results in increased abundance of Arsenic] co-treated with [manganese chloride results in increased abundance of Manganese]] results in increased expression of TDG mRNA (PMID 39836092)
- [sodium arsenite results in increased abundance of Arsenic] which results in increased expression of TDP1 mRNA (PMID 39836092)
- [[sodium arsenite results in increased abundance of Arsenic] co-treated with [manganese chloride results in increased abundance of Manganese]] results in decreased expression of TDRD3 mRNA (PMID 39836092)
- [[sodium arsenite results in increased abundance of Arsenic] co-treated with [manganese chloride results in increased abundance of Manganese]] results in increased expression of TDRD7 mRNA (PMID 39836092)
- [sodium arsenite results in increased abundance of Arsenic] which results in increased expression of TDRD7 mRNA (PMID 39836092)
- [[sodium arsenite results in increased abundance of Arsenic] co-treated with [manganese chloride results in increased abundance of Manganese]] results in increased expression of TDRP mRNA (PMID 39836092)
- [sodium arsenite results in increased abundance of Arsenic] which results in increased expression of TDRP mRNA (PMID 39836092)
- [sodium arsenite results in increased abundance of Arsenic] which results in decreased expression of TEAD2 mRNA (PMID 39836092)
- [sodium arsenite results in increased abundance of Arsenic] which results in decreased expression of TEAD4 mRNA (PMID 39836092)
- [[sodium arsenite results in increased abundance of Arsenic] co-treated with [manganese chloride results in increased abundance of Manganese]] results in decreased expression of TEDC1 mRNA (PMID 39836092)
- [[sodium arsenite results in increased abundance of Arsenic] co-treated with [manganese chloride results in increased abundance of Manganese]] results in decreased expression of TENM2 mRNA (PMID 39836092)
- [sodium arsenite results in increased abundance of Arsenic] which results in decreased expression of TENM2 mRNA (PMID 39836092)
- [[sodium arsenite results in increased abundance of Arsenic] co-treated with [manganese chloride results in increased abundance of Manganese]] results in decreased expression of TENM3 mRNA (PMID 39836092)
- [sodium arsenite results in increased abundance of Arsenic] which results in decreased expression of TENM3 mRNA (PMID 39836092)
- [sodium arsenite results in increased abundance of Arsenic] which results in increased expression of TERF2IP mRNA (PMID 39836092)
- [[sodium arsenite results in increased abundance of Arsenic] co-treated with [manganese chloride results in increased abundance of Manganese]] results in decreased expression of TET1 mRNA (PMID 39836092)
- [sodium arsenite results in increased abundance of Arsenic] which results in decreased expression of TET1 mRNA (PMID 39836092)
- [sodium arsenate results in increased abundance of Arsenic] which results in decreased expression of TEX12 mRNA (PMID 32525701)
- [sodium arsenite results in increased abundance of Arsenic] which results in decreased expression of TEX2 mRNA (PMID 39836092)
- [[sodium arsenite results in increased abundance of Arsenic] co-treated with [manganese chloride results in increased abundance of Manganese]] results in increased expression of TFAP4 mRNA (PMID 39836092)
- [sodium arsenite results in increased abundance of Arsenic] which results in increased expression of TFB2M mRNA (PMID 39836092)
- [sodium arsenite results in increased abundance of Arsenic] which results in decreased expression of TFDP1 mRNA (PMID 39836092)
- Arsenic promotes the reaction [Estradiol results in increased expression of TFF1 mRNA] (PMID 33047385)
- [sodium arsenate results in increased abundance of Arsenic] which results in increased expression of TFPI mRNA (PMID 32525701)
- [sodium arsenite results in increased abundance of Arsenic] which results in increased expression of TFPI mRNA (PMID 39836092)
- [[sodium arsenite results in increased abundance of Arsenic] co-treated with [manganese chloride results in increased abundance of Manganese]] results in increased expression of TFPI2 mRNA (PMID 39836092)
- [sodium arsenite results in increased abundance of Arsenic] which results in increased expression of TFPI2 mRNA (PMID 39836092)
- [sodium arsenate results in increased abundance of Arsenic] which results in increased expression of TFRC mRNA (PMID 32525701)
- [[sodium arsenite results in increased abundance of Arsenic] co-treated with [manganese chloride results in increased abundance of Manganese]] results in increased expression of TFRC mRNA (PMID 39836092)
- [sodium arsenite results in increased abundance of Arsenic] which results in increased expression of TFRC mRNA (PMID 39836092)
- [Arsenic co-treated with Fluorides] results in decreased expression of TGFA mRNA (PMID 19962721)
- [Arsenic co-treated with Estradiol] results in increased expression of TGFB1 mRNA (PMID 33047385)
- [Arsenic co-treated with Fluorides] results in decreased expression of TGFB1 mRNA (PMID 19962721)
- [Coal results in increased abundance of Arsenic] which results in increased expression of TGFB1 protein (PMID 31775542)
- [sodium arsenite results in increased abundance of Arsenic] promotes the reaction [2,2',4,4'-tetrabromodiphenyl ether results in increased expression of TGFB1 mRNA] (PMID 39922519)
- [sodium arsenite results in increased abundance of Arsenic] which results in increased expression of TGFB1 mRNA (PMID 39922519)
- [trichostatin A co-treated with Arsenic] results in increased expression of TGFB1 protein (PMID 32735129)
- [Arsenic co-treated with Fluorides] results in decreased expression of TGFB3 mRNA (PMID 19962721)
- [sodium arsenite results in increased abundance of Arsenic] which results in decreased expression of TGFBI mRNA (PMID 39836092)
- [Arsenic co-treated with Iron] results in increased expression of TGFBR1 mRNA (PMID 31739468)
- [[sodium arsenite results in increased abundance of Arsenic] co-treated with [manganese chloride results in increased abundance of Manganese]] results in increased expression of TGIF2 mRNA (PMID 39836092)
- [sodium arsenite results in increased abundance of Arsenic] which results in increased expression of TGIF2-RAB5IF mRNA (PMID 39836092)
- [sodium arsenate results in increased abundance of Arsenic] which results in decreased expression of TGM1 mRNA (PMID 32525701)
- [[sodium arsenite results in increased abundance of Arsenic] co-treated with [manganese chloride results in increased abundance of Manganese]] results in increased expression of TGM2 mRNA (PMID 39836092)
- [sodium arsenite results in increased abundance of Arsenic] which results in increased expression of TGM2 mRNA (PMID 39836092)
- [sodium arsenate results in increased abundance of Arsenic] which results in decreased expression of TGM3 mRNA (PMID 32525701)
- [sodium arsenate results in increased abundance of Arsenic] which results in decreased expression of TGM5 mRNA (PMID 32525701)
- [sodium arsenite results in increased abundance of Arsenic] which results in decreased expression of TGS1 mRNA (PMID 39836092)
- [sodium arsenate results in increased abundance of Arsenic] which results in decreased expression of THBD mRNA (PMID 32525701)
- [[sodium arsenite results in increased abundance of Arsenic] co-treated with [manganese chloride results in increased abundance of Manganese]] results in decreased expression of THBS3 mRNA (PMID 39836092)
- [sodium arsenite results in increased abundance of Arsenic] which results in decreased expression of THBS3 mRNA (PMID 39836092)
- [sodium arsenite results in increased abundance of Arsenic] which results in decreased expression of THG1L mRNA (PMID 39836092)
- [sodium arsenate results in increased abundance of Arsenic] which results in decreased expression of THNSL2 mRNA (PMID 32525701)
- [sodium arsenite results in increased abundance of Arsenic] which results in increased expression of THOC7 mRNA (PMID 39836092)
- [sodium arsenite results in increased abundance of Arsenic] which results in decreased expression of THSD1 mRNA (PMID 39836092)
- [[sodium arsenite results in increased abundance of Arsenic] co-treated with [manganese chloride results in increased abundance of Manganese]] results in decreased expression of THUMPD3-AS1 mRNA (PMID 39836092)
- [sodium arsenite results in increased abundance of Arsenic] which results in decreased expression of THUMPD3-AS1 mRNA (PMID 39836092)
- [Arsenic results in increased abundance of Cacodylic Acid] which affects the expression of THY1 mRNA (PMID 28793237)
- [[sodium arsenite results in increased abundance of Arsenic] co-treated with [manganese chloride results in increased abundance of Manganese]] results in decreased expression of TIA1 mRNA (PMID 39836092)
- [sodium arsenite results in increased abundance of Arsenic] which results in decreased expression of TIA1 mRNA (PMID 39836092)
- [[sodium arsenite results in increased abundance of Arsenic] co-treated with [manganese chloride results in increased abundance of Manganese]] results in decreased expression of TIAL1 mRNA (PMID 39836092)
